RHEA:16821: phosphogluconate 2-dehydrogenase

Enzyme classification: EC 1.1.1.43, phosphogluconate 2-dehydrogenase
Equation: 6-phospho-D-gluconate + NAD(+) = 6-phospho-2-dehydro-D-gluconate + NADH + H(+)
Left side:
- 6-phospho-D-gluconate [6-phosphonatooxy-D-gluconate]: CHEBI:58759; formula C6H10O10P, charge -3; SMILES O=C([O-])[C@H](O)[C@@H](O)[C@H](O)[C@H](O)COP(=O)([O-])[O-]
- NAD(+) [NAD(1−)]: CHEBI:57540; formula C21H26N7O14P2, charge -1; SMILES NC(=O)c1ccc[n+]([C@@H]2O[C@H](COP(=O)([O-])OP(=O)([O-])OC[C@H]3O[C@@H](n4cnc5c(N)ncnc54)[C@H](O)[C@@H]3O)[C@@H](O)[C@H]2O)c1
Right side:
- 6-phospho-2-dehydro-D-gluconate [6-phospho-2-dehydro-D-gluconate(3−)]: CHEBI:20750; formula C6H8O10P, charge -3; SMILES O=C([O-])C(=O)[C@@H](O)[C@H](O)[C@H](O)COP(=O)([O-])[O-]
- NADH [NADH(2−)]: CHEBI:57945; formula C21H27N7O14P2, charge -2; SMILES NC(=O)C1=CN([C@@H]2O[C@H](COP(=O)([O-])OP(=O)([O-])OC[C@H]3O[C@@H](n4cnc5c(N)ncnc54)[C@H](O)[C@@H]3O)[C@@H](O)[C@H]2O)C=CC1
- H(+) [hydron]: CHEBI:15378; formula H, charge 1; SMILES [H+]
Reaction SMILES (left to right): O=C([O-])[C@H](O)[C@@H](O)[C@H](O)[C@H](O)COP(=O)([O-])[O-].NC(=O)C1=CC=C[N+]([C@@H]2O[C@H](COP(=O)([O-])OP(=O)([O-])OC[C@H]3O[C@@H](N4C=NC5=C4N=CN=C5N)[C@H](O)[C@@H]3O)[C@@H](O)[C@H]2O)=C1>>O=C([O-])C(=O)[C@@H](O)[C@H](O)[C@H](O)COP(=O)([O-])[O-].NC(=O)C1=CN([C@@H]2O[C@H](COP(=O)([O-])OP(=O)([O-])OC[C@H]3O[C@@H](N4C=NC5=C4N=CN=C5N)[C@H](O)[C@@H]3O)[C@@H](O)[C@H]2O)C=CC1.[H+]
Status: approved, chemically balanced.
Gene Ontology function: GO:0004022 alcohol dehydrogenase (NAD+) activity
Cross-references: MetaCyc 1.1.1.43-RXN; KEGG R02032
Specific form of: a secondary alcohol + NAD(+) = a ketone + NADH + H(+) (RHEA:10740)

Literature: PMID:13894458
